Organism: Escherichia coli K-12 MG1655
Location: Cell inner membrane; Multi-pass membrane protein
General function: Involved in transmembrane transporter activity
Specific function: Uptake of arabinose across the boundary membrane with the concomitant transport of protons into the cell (symport system)

Metabolites
Hydrogen (gas); Hydrogen ion; L-Arabinose

Gene Ontology
Component: cell part; integral to membrane; intrinsic to membrane; membrane; membrane part
Function: substrate-specific transmembrane transporter activity; transmembrane transporter activity; transporter activity
Process: establishment of localization; transmembrane transport; transport

References
PMID 9278503, PMID 15919996, PMID 16738553, PMID 3543693, PMID 2836407, PMID 6319708

Protein: Arabinose-proton symporter (araE, b2841, UniProt P0AE24); also called Arabinose transporter